PIK3CB
Type: protein
Organism: Homo sapiens
Identifier: P42338
Protein name: Phosphatidylinositol 4,5-bisphosphate 3-kinase catalytic subunit beta isoform

Targets:
PIK3CB up-regulates Survival (phenotype) (indirect). PMID 14665640
PIK3CB up-regulates the quantity of PIP3 (small molecule) by chemical modification. PMID 21779497
PIK3CB down-regulates the activity of GSK3B by phosphorylation at Ser9. PMID 23504389
PIK3CB down-regulates the activity of PIK3CB by phosphorylation at Ser1070. PMID 12502714